# Tbx6 (T-box 6)

Organism: Mus musculus
Source: TRRUST v2
Content: regulatory links found by sentence-based text mining and checked by hand

Activated targets (3):
- Myf5 (myogenic factor 5): PMID 19561075
- Mesp2 (mesoderm posterior 2): PMID 18849530, 20346937, 16505380
- Hes7 (hes family bHLH transcription factor 7): PMID 23326414

Targets, direction not stated (1):
- Dll1 (delta like canonical Notch ligand 1): PMID 15986483
